An enzyme class
Reactions measured:
- Acetyl-CoA + Alcohol <-> Coenzyme A + Acetyl ester
- Acetyl-CoA + 3-Methylbutanol <-> Coenzyme A + Isoamyl acetate

EC 2.3.1.84, alcohol O-acetyltransferase (SABIO-RK enzyme)
Other names: acetyl-CoA:alcohol O-acetyltransferase; alcohol acetyltransferase
Class: Transferases > Acyltransferases > Acyltransferases